One subsystem of iAM_Pf480, a genome-scale metabolic model of Plasmodium falciparum 3D7: 1 reaction and 1 gene.
The model file names no subsystems; reactions are grouped by the subsystem or pathway that their identifiers have in BiGG, VMH, KEGG or MetaCyc, so a group may be only a fragment of its pathway.

reaction | equation | compartment | EC | gene rule | PMID
Acetoacetyl CoA reductase | Acetoacetyl-CoA + H+ + NADPH <=> (R)-3-Hydroxybutyryl-CoA + NADP+ | cytosol | 1.1.1.36 | PF3D7_0626100 | -

Subsystem: PHB byosynthesis